Organism: Paramagnetospirillum magneticum (strain ATCC 700264 / AMB-1) (Magnetospirillum magneticum)

Sub-pathway: D-glycero-alpha-D-manno-heptose 7-phosphate and D-glycero-beta-D-manno-heptose 7-phosphate from sedoheptulose 7-phosphate
Step 1 of 1: Phosphoheptose isomerase, gene gmhA (amb0032), UniProt Q2WBD9, EC 5.3.1.28
  2 D-sedoheptulose 7-phosphate = D-glycero-alpha-D-manno-heptose 7-phosphate + D-glycero-beta-D-manno-heptose 7-phosphate [RHEA:27489]
  Cofactors: Zn(2+)
  Location: Cytoplasm
  Evidence for the pathway: by sequence model

Pathway: D-glycero-D-manno-heptose 7-phosphate biosynthesis (carbohydrate biosynthesis) in Paramagnetospirillum magneticum (strain ATCC 700264 / AMB-1) (Magnetospirillum magneticum).
